dATP + AMP = dADP + ADP
Rhea reaction RHEA:79899

Left side:
- dATP [dATP(4−)]: CHEBI:61404; formula C10H12N5O12P3, charge -4; SMILES Nc1ncnc2c1ncn2[C@H]1C[C@H](O)[C@@H](COP(=O)([O-])OP(=O)([O-])OP(=O)([O-])[O-])O1
- AMP [adenosine 5'-monophosphate(2−)]: CHEBI:456215; formula C10H12N5O7P, charge -2; SMILES Nc1ncnc2c1ncn2[C@@H]1O[C@H](COP(=O)([O-])[O-])[C@@H](O)[C@H]1O
Right side:
- dADP [dADP(3−)]: CHEBI:57667; formula C10H12N5O9P2, charge -3; SMILES Nc1ncnc2c1ncn2[C@H]1C[C@H](O)[C@@H](COP(=O)([O-])OP(=O)([O-])[O-])O1
- ADP [ADP(3−)]: CHEBI:456216; formula C10H12N5O10P2, charge -3; SMILES Nc1ncnc2c1ncn2[C@@H]1O[C@H](COP(=O)([O-])OP(=O)([O-])[O-])[C@@H](O)[C@H]1O
Reaction SMILES (left to right): NC1=NC=NC2=C1N=CN2[C@H]1C[C@H](O)[C@@H](COP(=O)([O-])OP(=O)([O-])OP(=O)([O-])[O-])O1.NC1=NC=NC2=C1N=CN2[C@@H]1O[C@H](COP(=O)([O-])[O-])[C@@H](O)[C@H]1O>>NC1=NC=NC2=C1N=CN2[C@H]1C[C@H](O)[C@@H](COP(=O)([O-])OP(=O)([O-])[O-])O1.NC1=NC=NC2=C1N=CN2[C@@H]1O[C@H](COP(=O)([O-])OP(=O)([O-])[O-])[C@@H](O)[C@H]1O
Status: approved, chemically balanced.

Enzymes curated in Swiss-Prot (9 proteins, 9 organisms):
- Gallus gallus (Chicken): AK1, Adenylate kinase isoenzyme 1 (P05081; experimental; PMID:2161682)
- Bos taurus (Bovine): AK1, Adenylate kinase isoenzyme 1 (P00570; by similarity)
- Cyprinus carpio (Common carp): ak1, Adenylate kinase isoenzyme 1 (P12115; by similarity)
- Homo sapiens (Human): AK1, Adenylate kinase isoenzyme 1 (P00568; by similarity)
- Mesocricetus auratus (Golden hamster): Ak1, Adenylate kinase isoenzyme 1 (P86195; by similarity)
- Mus musculus (Mouse): Ak1, Adenylate kinase isoenzyme 1 (Q9R0Y5; by similarity)
- Oryctolagus cuniculus (Rabbit): AK1, Adenylate kinase isoenzyme 1 (P00569; by similarity)
- Rattus norvegicus (Rat): Ak1, Adenylate kinase isoenzyme 1 (P39069; by similarity)
- Sus scrofa (Pig): AK1, Adenylate kinase isoenzyme 1 (P00571; by similarity)

Literature: PMID:2161682
